Morphoproteomic Profiling of the Mammalian Target of Rapamycin (mTOR) Signaling Pathway in Desmoplastic Small Round Cell Tumor (EWS/WT1), Ewing’s Sarcoma (EWS/FLI1) and Wilms’ Tumor(WT1)
Morphoproteomic Profiling of the Mammalian Target of Rapamycin (mTOR) Signaling Pathway in Desmoplastic Small Round Cell Tumor (EWS/WT1), Ewing’s Sarcoma (EWS/FLI1) and Wilms’ Tumor(WT1). Vivek Subbiah, et al. PLoS One. 2013;8(7):e68985. PMC3726753, F2

Morphoproteomic analyses shows a similarity among DSRCT, ES and WT in the constitutive activation of the mTOR pathway, evidenced by the expression of p-mTOR and p-p70S6K. We also found that mTORC2 is the dominant form in both ES and DSRCT, whereas mTORC1 is activated in WT. Our results also suggest a mechanism that may be used to predict response to IGF1R/mTOR inhibitor therapy, which is to compare Akt/mTOR pathway and Ras/Raf/ERK pathway activation. If the IGF1R/mTOR pathway is the dominant pathway, the patient may respond to IGF1R-related therapy.

Automatic matches of the figure's words to Homo sapiens gene names (unchecked): EGFR, IGF1R, GRB2, PTEN, WT1, FLI1, TSC2, TSC1, RHEB, MLST8, MTOR, RICTOR
